Spermidine biosynthesis in Pseudomonas aeruginosa (strain ATCC 15692 / DSM 22644 / CIP 104116 / JCM 14847 / LMG 12228 / 1C / PRS 101 / PAO1)

Class: Amine and polyamine biosynthesis

Sub-pathway: spermidine from putrescine
Step 1 of 1: Polyamine aminopropyltransferase 1, gene speE1 (PA1687), UniProt Q9X6R0, EC 2.5.1.16
  S-adenosyl 3-(methylsulfanyl)propylamine + putrescine = S-methyl-5'-thioadenosine + spermidine + H(+) [RHEA:12721]
  Location: Cytoplasm
  Function: Catalyzes the irreversible transfer of a propylamine group from the amino donor S-adenosylmethioninamine (decarboxy-AdoMet) to putrescine (1,4-diaminobutane) to yield spermidine.
  Evidence for the pathway: by sequence model
Step 1 of 1: Polyamine aminopropyltransferase 2, gene speE2 (PA4774), UniProt Q9HV34, EC 2.5.1.16
  S-adenosyl 3-(methylsulfanyl)propylamine + putrescine = S-methyl-5'-thioadenosine + spermidine + H(+) [RHEA:12721]
  Location: Cytoplasm
  Function: Catalyzes the irreversible transfer of a propylamine group from the amino donor S-adenosylmethioninamine (decarboxy-AdoMet) to putrescine (1,4-diaminobutane) to yield spermidine.
  Evidence for the pathway: by sequence model
